SLC39A14
Organism: Homo sapiens
Identifier: Q15043
Protein name: Metal cation symporter ZIP14

Regulation collected from pathway and interaction resources:
1. AR (Androgen receptor) regulates transcription of SLC39A14 [HTRIdb; PMID 20610535]
2. FOXP3 (Forkhead box protein P3) regulates transcription of SLC39A14 [HTRIdb; PMID 20554955]
3. Transcription factors without a cited paper, each regulates transcription of SLC39A14: MYB [JASPAR, RegNetwork, TRED, DoRothEA confidence C]

Intercellular roles and location: cell surface, intracellular, plasma membrane, plasma membrane transmembrane, receptor, transmembrane